# LIM homeobox protein 2/9
KEGG ortholog K09373
Symbol: LHX2_9

## Functional classification
KEGG Orthology (KO) > Brite Hierarchies > Protein families: genetic information processing > Transcription factors
Transcription factors > Eukaryotic type > Helix-turn-helix > Homeo domain LIM

## Genes in model organisms
Homo sapiens (human): LHX9, LHX2
Mus musculus (house mouse): Lhx2, Lhx9
Drosophila melanogaster (fruit fly): ap
Caenorhabditis elegans (nematode): ttx-3
Rattus norvegicus (rat): Lhx9, Lhx2
Danio rerio (zebrafish): lhx9, lhx2b, lhx2a

## References
Peukert D et al. Lhx2 and Lhx9 determine neuronal differentiation and compartition in the caudal forebrain by regulating Wnt signaling. PLoS Biol 9:e1001218 (2011) doi:10.1371/journal.pbio.1001218
